Utp9p facilitates nuclear reexport of retrograded tRNAs
GO-CAM causal activity model. Organism: Saccharomyces cerevisiae S288C.

Activities:
1. tRNA binding, enabled by UTP9 [direct assay: PMID 19812255]
   part of: tRNA re-export from nucleus [PMID 19812255]

Gene products: UTP9